Kluyveromyces_marxianus-GEM: Chlorocyclohexane and chlorobenzene degradation
Organism: Kluyveromyces marxianus
2 reactions and 1 gene.

1. 4-Carboxymethylenebut-2-en-4-olide lactonohydrolase, EC 3.1.1.45
   cis-4-carboxymethylenebut-2-en-4-olide + H2O <=> 2-maleylacetate  (cytoplasm)
   Genes: KLMA_20377
   KEGG R03893

2. 4-carboxymethylenebut-2-en-4-olide lactonohydrolase, EC 3.1.1.45
   H2O + trans-4-carboxymethylenebut-2-en-4-olide <=> 2-maleylacetate  (cytoplasm)
   Genes: KLMA_20377
   KEGG R06838